Regulon: TtrR regulon
Species: Vibrio shilonii AK1
Database: RegPrecise 3
Biological process: Tetrathionate reduction
Effector: Tetrathionate
Regulator family: LuxR
Regulator locus tag: VSAK1_06445
Regulog: TtrR - Vibrionales
Regulator type: Transcription factor
Size: 5 genes in 2 operons
Method: comparative genomics reconstruction; positions are relative to the first gene's start codon

Regulated operons:
Operon ttrC-ttrC-ttrA
  Site: TGGTATGTGGAAATCCACTATATC at -84 (score 6.2)
  ttrC (VSAK1_06455): Tetrathionate reductase subunit B
  ttrC (VSAK1_06460): Tetrathionate reductase subunit C
  ttrA (VSAK1_06465): Tetrathionate reductase subunit A
Operon ttrS-ttrR
  Site: GATATAGTGGATTTCCACATACCA at -110 (score 6.2)
  ttrS (VSAK1_06450): Tetrathionate reduction sensor protein TtrS
  ttrR (VSAK1_06445): Tetrathionate reduction response regulator protein TtrR, LuxR family
